Cebpb: innate immunity interactions
Curated in InnateDB. Organism: Mus musculus.

Adipoq interacts with Cebpb (physical association; Adipoq dna). chromatin immunoprecipitation assay, fibroblast, embryonic fibroblast cell line, PMID 16461934
Apc interacts with Cebpb (physical association). anti bait coimmunoprecipitation, macrophage, ascites, PMID 21487015
Arg1 interacts with Cebpb (physical association; Arg1 dna). unspecified method, PMID 15922518; electrophoretic mobility supershift assay, macrophage, ascites, PMID 15922518
Atf3 interacts with Cebpb (physical association; Atf3 dna). chromatin immunoprecipitation assay, fibroblast, preadipocyte cell line, PMID 16326703
Bcl2 interacts with Cebpb (physical association; Bcl2 dna). chromatin immunoprecipitation assay, common myeloid progenitor, bone marrow, PMID 18987666
Calm1 interacts with Cebpb (physical association). anti bait coimmunoprecipitation, liver, PMID 20498378
Ccl8 interacts with Cebpb (transcriptional regulation; Ccl8 dna). chromatin immunoprecipitation assays, mast cell, bone marrow, PMID 19801677
Cebpa interacts with Cebpb (physical association). chromatin immunoprecipitation assay, fibroblast, embryonic fibroblast cell line, PMID 15509789; chromatin immunoprecipitation assay, fibroblast, embryonic fibroblast cell line, PMID 20179325; chromatin immunoprecipitation assay, fibroblast, embryonic fibroblast cell line, PMID 16461934
Cebpa interacts with Cebpb (physical association; Cebpa dna). chromatin immunoprecipitation assay, fibroblast, embryonic fibroblast cell line, PMID 15509789; chromatin immunoprecipitation assay, fibroblast, embryonic fibroblast cell line, PMID 20179325; chromatin immunoprecipitation assay, fibroblast, embryonic fibroblast cell line, PMID 16461934
Cebpb interacts with Clec4e (transcriptional regulation; Clec4e dna). electrophoretic mobility supershift assay, PMID 10528209
Cebpb interacts with Cyp24a1 (physical association; Cyp24a1 dna). chromatin immunoprecipitation assay, osteoblast, head, PMID 20564225
Cebpb interacts with Ighg1 (physical association; Ighg1 dna). electrophoretic mobility supershift assay, prostate cancer cell line, PMID 11466373
Cebpb interacts with Rb1 (physical association). coimmunoprecipitation, fibroblast, embryonic fibroblast cell line, PMID 8946919; affinity chromatography technology, PMID 8946919
Cebpb interacts with Serpinb2 (physical association; Serpinb2 dna). electrophoretic mobility supershift assay, macrophage, ascites, PMID 23472114
Cebpb physically interacts with ATF4 (physical interaction). x-ray crystallography, PMID 11018027
Cebpz interacts with Cebpb (physical association). coimmunoprecipitation, B cell, B-lymphoma cell line, PMID 19782405
Csf3 interacts with Cebpb (transcriptional regulation; Csf3 dna). electrophoretic mobility supershift assay, macrophage, ascites, PMID 21455770
Dapk1 interacts with Cebpb (physical association; Dapk1 dna). chromatin immunoprecipitation assays, embryonic fibroblast cell line, PMID 18250155; chromatin immunoprecipitation assay, fibroblast, embryonic fibroblast cell line, PMID 18339625
Ebf1 interacts with Cebpb (physical association; Ebf1 dna). chromatin immunoprecipitation assay, fibroblast, embryonic fibroblast cell line, PMID 17060461
Elane interacts with Cebpb (physical association; Elane dna). chromatin immunoprecipitation assay, common myeloid progenitor, hematopoietic cell line, PMID 18026136
Fos interacts with Cebpb (physical association). chromatin immunoprecipitation assay, cerebral cortex, PMID 19344698
Hamp interacts with Cebpb (transcriptional regulation; Hamp dna). electrophoretic mobility supershift assay, macrophage, ascites, PMID 19652026
Hmga1 interacts with Cebpb (physical association). anti bait coimmunoprecipitation, fibroblast, embryonic fibroblast cell line, PMID 12665574; affinity chromatography technology, PMID 11259597
Il1b physically interacts with Cebpb (physical interaction). chromatin immunoprecipitation assays, macrophage, ascites, PMID 17283046
Il6 interacts with Cebpb (physical association; Il6 dna). electrophoretic mobility supershift assay, B cell, B-lymphoma cell line, PMID 12177065
Lcn2 interacts with Cebpb (physical association). electrophoretic mobility supershift assay, stromal cell, bone marrow cell line, PMID 16798734; electrophoretic mobility supershift assay, stromal cell, bone marrow cell line, PMID 19244213; unspecified method, PMID 16798734
Lcn2 interacts with Cebpb (physical association; Lcn2 dna). electrophoretic mobility supershift assay, stromal cell, bone marrow cell line, PMID 16798734; electrophoretic mobility supershift assay, stromal cell, bone marrow cell line, PMID 19244213; unspecified method, PMID 16798734
Lep interacts with Cebpb (physical association; Lep dna). unspecified method, PMID 8570651; chromatin immunoprecipitation assay, fibroblast, embryonic fibroblast cell line, PMID 16461934
MED1 interacts with Cebpb (physical association). coimmunoprecipitation, PMID 18339625
Mcpt2 interacts with Cebpb (physical association; Mcpt2 dna). chromatin immunoprecipitation assay, mast cell, bone marrow, PMID 19801677
Med1 interacts with Cebpb (physical association). anti bait coimmunoprecipitation, fibroblast, embryonic fibroblast cell line, PMID 18339625; affinity chromatography technology, PMID 18339625
Myc interacts with Cebpb (physical association; Myc dna). chromatin immunoprecipitation assay, bone marrow, PMID 20581311
Nos2 interacts with Cebpb (physical association; Nos2 dna). electrophoretic mobility shift assay, macrophage, ascites, PMID 12902503; unspecified method, PMID 8649986; electrophoretic mobility supershift assay, microglial cell, PMID 18586011
Pparg interacts with Cebpb (physical association; Pparg dna). electrophoretic mobility supershift assay, fibroblast, embryonic fibroblast cell line, PMID 16461934; chromatin immunoprecipitation assay, fibroblast, embryonic fibroblast cell line, PMID 16461934
Ppargc1a interacts with Cebpb (physical association; Ppargc1a dna). chromatin immunoprecipitation assay, preadipocyte cell line, PMID 17584738; chromatin immunoprecipitation assay, preadipocyte cell line, PMID 19491401
Retn interacts with Cebpb (physical association; Retn dna). chromatin immunoprecipitation assay, fibroblast, embryonic fibroblast cell line, PMID 20179325; chromatin immunoprecipitation assay, fibroblast, embryonic fibroblast cell line, PMID 16461934
Saa3 interacts with Cebpb (physical association; Saa3 dna). chromatin immunoprecipitation assay, cerebral cortex, PMID 19344698
Sfpi1 interacts with Cebpb (physical association; Sfpi1 dna). unspecified method, PMID 12949251; chromatin immunoprecipitation assay, common myeloid progenitor, hematopoietic cell line, PMID 18026136
Sp1 interacts with Cebpb (physical association). anti bait coimmunoprecipitation, fibroblast, embryonic fibroblast cell line, PMID 12665574
Srebf1 interacts with Cebpb (physical association; Srebf1 dna). chromatin immunoprecipitation assay, fibroblast, embryonic fibroblast cell line, PMID 19811452
Stat3 physically interacts with Cebpb (physical interaction). coimmunoprecipitation, liver, PMID 11134330
TNFRSF1A interacts with Cebpb (physical association; TNFRSF1A dna). chromatin immunoprecipitation assay, epithelial cell, cervical cancer cell line, PMID 20861254
Tnfaip3 interacts with Cebpb (physical association; Tnfaip3 dna). chromatin immunoprecipitation assay, macrophage, ascites, PMID 24023826
Tnfaip3 interacts with Cebpb (transcriptional regulation; Tnfaip3 dna). chromatin immunoprecipitation assay, macrophage, ascites, PMID 24023826